Organism: Homo sapiens

Receptors in cell-cell communication lists:
EGFR (Epidermal growth factor receptor): listed by Kirouac 2010

Ligand: teratocarcinoma-derived growth factor 1 (TDGF1 / Cripto-1)